A compound

Properties
* Formula: C12H24N2O4
* Exact mass: 260.1736
* Mol weight: 260.33

This compound is Carisoprodol.
KEGG compound C07927

Comment
* Same as: D00768

Cross-references
* CAS: 78-44-4
* PubChem: 10129
* NIKKAJI: J1.480J
